Candidate Homo sapiens genes, from OCR of the figure and alias matching: NDUFA13, AR, TNFRSF19

Caption: Related pathological processes might break the homeostasis of neural cells, leading to the progression of HSAN II. FAM134B obstructs the replication of DENV, ZIKV, and EBOV. Consequently, DENV and ZIKV cleave FAM134B to subvert ER-phagy. FAM134B acts as an oncogene in HCC and ESCC, but it plays a tumor suppressor role in CRC. In HCC, FAM134B activates the Akt signaling pathway, promoting cell proliferation and metastasis. In CRC, FAM134B is not only located in the cytoplasm but also in the nucleus. However, the role it plays in the nucleus is still unclear. FAM134B and TNFRSF19 show a strong synergy in vascular dementia. Their effect may be related to their roles in the Golgi apparatus. In AR, the expression of CD39 on Treg cells is negatively correlated with the expression of FAM134B on monocytes. The CD39 expressed by Treg cells can hydrolyze extracellular ATP to suppress asthmatic airway inflammation. However, ATP can increase the expression levels of FAM134B in CD4+ blood monocytes. Thus, ATP may be a link between CD39 and FAM134B in AR.
Paper: Critical roles of FAM134B in ER-phagy and diseases. Jie Mo, et al. Cell Death Dis. 2020 Nov;11(11):983. PMC7670425, F3
Pathway figure: Critical roles of FAM134B in ER-phagy and diseases
